Timd4 (MGI:MGI:2445125)
Organism: Mus musculus
Type: Gene Ontology causal activity model

Annotated activities:
- Timd4 has phosphatidylserine binding [direct assay: PMID 13886198]